Pathway figure: Model for cellular response to temperature up-shift and AZC treatment
Paper: Protein misfolding and temperature up-shift cause G1 arrest via a common mechanism dependent on heat shock factor in Saccharomyces cerevisiae. Eleanor W. Trotter, et al. Proc Natl Acad Sci U S A. 2001 Jun 19;98(13):7313-7318. PMC34665, Figure 5
Possible Homo sapiens genes, matched automatically to the figure's text: GNAS, GNAL, IL6

Caption: Model for cellular response to temperature up-shift and AZC treatment. AZC misfolds cellular protein into which it is incorporated. Misfolded protein specifically activates HSF, causing induction of HSE-driven transcripts and (by unknown mechanisms) subsequent repression of the ribosomal protein (rp) genes and G1 arrest. Temperature up-shift causes protein misfolding and thereby triggers the HSF-dependent events. The thermal trigger for the STRE regulon is unknown (?) but is independent of protein misfolding. The Pkc1 pathway is activated by thermal stress to the cell surface independently of misfolded proteins.
